Organism: Prochlorococcus marinus (strain MIT 9211)

Member: Glycogen synthase, gene glgA (P9211_10411), UniProt A9BAW0, EC 2.4.1.21
  [(1->4)-alpha-D-glucosyl](n) + ADP-alpha-D-glucose = [(1->4)-alpha-D-glucosyl](n+1) + ADP + H(+) [RHEA:18189]
  Evidence for the pathway: by sequence model
Member: 1,4-alpha-glucan branching enzyme GlgB, gene glgB (P9211_10681), UniProt A9BAY7, EC 2.4.1.18
  Transfers a segment of a (1->4)-alpha-D-glucan chain to a primary hydroxy group in a similar glucan chain.
  Evidence for the pathway: by sequence model

Pathway: glycogen biosynthesis (glycan biosynthesis) in Prochlorococcus marinus (strain MIT 9211).
